Innate Immune Antagonism of Mosquito-Borne Flaviviruses in Humans and Mosquitoes
Innate Immune Antagonism of Mosquito-Borne Flaviviruses in Humans and Mosquitoes. Ahmed M. E. Elrefaey, et al. Viruses. 2021 Nov;13(11):2116. PMC8624719, F2

NF-κB signaling in response to mosquito-borne flavivirus infection and its antagonism in mosquitoes. The Toll pathway is activated when the ligand spätzle binds Toll receptors, which recruits MyD88, Tube, and Pelle, resulting in proteasomal degradation of the negative regulator Cactus; therefore, leading to the nuclear translocation of Rel1A and its co-activator Rel1B [,]. The IMD pathway is activated through peptidoglycan receptors (PGRP-LC), which promotes the recruitment of adaptor molecules such as IMD and Fas-associated death domain (FADD) proteins which, in turn, leads to the activation of the caspase Dredd []. Then, the NF-κB family transcription factor Rel2 is cleaved by Dredd []. IMD is cleaved by caspases which allow IMD to bind the inhibitor of apoptosis (IAP2), activating the IKK complex, allowing the nuclear translocation of the N-terminal domain of Rel2 []. Caspar is the negative regulator of Rel2 []. Rel1A and Rel2, homologs of Drosophila Dorsal and Relish respectively [], induce the expression of antimicrobial peptides and other immune-regulated genes [,]. How the Toll and IMD pathways detect viral infection is not yet known. Although a cGAS-like receptor (cGLR)-STING signaling pathway has recently been characterized in D. melanogaster [,,,], this pathway appears to be absent from mosquitoes []. sfRNA of DENV, in purple, is able to antagonize the Toll pathway. See main text for details.

Automatic matches of the figure's words to Drosophila melanogaster gene names (unchecked): Myd88, Tab2, Tak1, imd, PGRP-LC, Fadd, Dredd, moon, key
Automatic matches of the figure's words to Homo sapiens gene names (unchecked): MYD88, TAB2, FADD
Automatic matches of the figure's words to Mus musculus gene names (unchecked): Myd88, Tol1, Iap2, Tab2, Fadd
